12-mesyloxynevirapine
Bos taurus, Comparative Toxicogenomics Database, MeSH C551532

12-mesyloxynevirapine binds to protein:
- ALB (PMID 27417440)
